Regulon: ArgR regulon
Organism: Shewanella frigidimarina NCIMB 400
Source: RegPrecise 3
Regulator type: Transcription factor
Regulation mode: repressor (activator)
Size: 38 genes in 16 operons
Method: comparative genomics reconstruction; positions are relative to the first gene's start codon
Biological process: Arginine degradation; Arginine biosynthesis
Effector: Arginine
Regulator family: ArgR
Regulator locus tag: Sfri_0640
Regulog: ArgR - Shewanellaceae

Regulated operons:
Operon astC-astA-astD-SO0620
  Sites: TATGTGTAATTATTCACT at -301 (score 4.4); TATGACTATTTATGCTTC at -241 (score 3.9); TATCAATCTTTATGCAGA at -189 (score 4)
  astC (Sfri_3299): Acetylornithine aminotransferase (EC 2.6.1.11) / N-succinyl-L,L-diaminopimelate aminotransferase (EC 2.6.1.17) / Succinylornithine transaminase (EC 2.6.1.81)
  astA (Sfri_3298): Arginine N-succinyltransferase (EC 2.3.1.109)
  astD (Sfri_3297): Succinylglutamic semialdehyde dehydrogenase (EC 1.2.1.71)
  SO0620 (Sfri_3296): Conserved hypothetical protein
Operon astB
  Site: AGTGCATTTTTAGTCATT at -186 (score 5)
  astB (Sfri_2479): Succinylarginine dihydrolase (EC 3.5.3.23)
Operon argB-argF-argG-argH
  Site: AGTGCATTAAAATCCATT at -59 (score 4.9)
  argB (Sfri_0192): Acetylglutamate kinase (EC 2.7.2.8)
  argF (Sfri_0193): Ornithine carbamoyltransferase (EC 2.1.3.3)
  argG (Sfri_0194): Argininosuccinate synthase (EC 6.3.4.5)
  argH (Sfri_0195): Argininosuccinate lyase (EC 4.3.2.1)
Operon SO3392
  Sites: CTTGAATGTGCATTCAAT at -61 (score 4.4); CTTGAATGCATATTCAAG at -33 (score 4.2)
  SO3392 (Sfri_1089): NADH-dependent flavin oxidoreductase, Oye family
Operon hisG-hisD-hisC-hisB-hisH-hisA-hisF-hisI
  Sites: AGTGCATAAATCCTCATT at -268 (score 4.2); GGTGAACACTTATTCACA at -114 (score 4.1)
  hisG (Sfri_1720): ATP phosphoribosyltransferase (EC 2.4.2.17)
  hisD (Sfri_1719): Histidinol dehydrogenase (EC 1.1.1.23)
  hisC (Sfri_1718): Histidinol-phosphate aminotransferase (EC 2.6.1.9)
  hisB (Sfri_1717): Histidinol-phosphatase (EC 3.1.3.15) / Imidazoleglycerol-phosphate dehydratase (EC 4.2.1.19)
  hisH (Sfri_1716): Imidazole glycerol phosphate synthase amidotransferase subunit (EC 2.4.2.-)
  hisA (Sfri_1715): Phosphoribosylformimino-5-aminoimidazole carboxamide ribotide isomerase (EC 5.3.1.16)
  hisF (Sfri_1714): Imidazole glycerol phosphate synthase cyclase subunit (EC 4.1.3.-)
  hisI (Sfri_1713): Phosphoribosyl-AMP cyclohydrolase (EC 3.5.4.19) / Phosphoribosyl-ATP pyrophosphatase (EC 3.6.1.31)
Operon recN
  Sites: GATGATAAAATAGTCAAC at -112 (score 3.6); ACTGTATATAAAATCAGT at -71 (score 4.6); ACTGTTTATCAATACAGT at -49 (score 3.7)
  recN (Sfri_1043): DNA repair protein RecN
Operon aprE
  Site: GTTGAATTTTAATTCAAA at -190 (score 5.4)
  aprE (Sfri_2692): Alkaline serine protease
Operon argA
  Sites: AGTGAAATAAAATGCTTT at -130 (score 4.2); AGTGAATTAAAATGCAAT at -109 (score 5.6)
  argA (Sfri_3825): N-acetylglutamate synthase (EC 2.3.1.1)
Operon potF-potG-potH-potI
  Sites: ACTGAATGATTATTGCAA at -249 (score 3.9); AGTGATTTTTTAACCAAT at -228 (score 4)
  potF (Sfri_3009): Putrescine ABC transporter, substrate-binding protein (TC 3.A.1.11.2)
  potG (Sfri_3008): Putrescine ABC transporter, ATP-binding protein (TC 3.A.1.11.2)
  potH (Sfri_3007): Putrescine ABC transporter, permease protein 1 (TC 3.A.1.11.2)
  potI (Sfri_3006): Putrescine ABC transporter, permease protein 2 (TC 3.A.1.11.2)
Operon argW
  Site: ACTGAATGGACATTCAAT at -88 (score 4.8)
  argW (Sfri_1012): Predicted arginine uptake transporter, COG3314 family
Operon ilvG-ilvM-ilvD-ilvA
  Site: AGTGATTATTAAGTCACA at -202 (score 4.6)
  ilvG (Sfri_0422): Acetolactate synthase large subunit (EC 2.2.1.6)
  ilvM (Sfri_0423): Acetolactate synthase small subunit (EC 2.2.1.6)
  ilvD (Sfri_0424): Dihydroxy-acid dehydratase (EC 4.2.1.9)
  ilvA (Sfri_0425): Threonine dehydratase biosynthetic (EC 4.3.1.19)
Operon gltB-gltD
  Sites: AATGAATATTTAATCATT at -358 (score 5); TTTAAAATAAAATTCACT at -312 (score 4.3)
  gltB (Sfri_2951): Glutamate synthase [NADPH] large chain (EC 1.4.1.13)
  gltD (Sfri_2952): Glutamate synthase [NADPH] small chain (EC 1.4.1.13)
Operon omp(Arg)
  Sites: TCTGAATAAATACTCAGT at -451 (score 4.9); ACTGACCAATTATTCATA at -72 (score 4.2)
  omp(Arg) (Sfri_2416): TonB-dependent receptor
Operon oadG-oadA-oadB
  Sites: GTTGAATAATCGTTGAGT at -182 (score 3.8); TTTGAATATTTATGCTTT at -165 (score 4.6)
  oadG (Sfri_1065): Oxaloacetate decarboxylase gamma chain (EC 4.1.1.3)
  oadA (Sfri_1066): Oxaloacetate decarboxylase, alpha chain (EC 4.1.1.3)
  oadB (Sfri_1067): Oxaloacetate decarboxylase, beta chain (EC 4.1.1.3)
Operon argR
  Site: AATGAATTTTTATTCAAT at -104 (score 5.6)
  argR (Sfri_0640): Arginine metabolism transcriptional regulator ArgR
Operon SO0762
  Site: TCTGAGTGAACATTCATA at -114 (score 4.4)
  SO0762 (Sfri_0893): Isochorismate hydrolase (EC 3.3.2.1)
